Pathway figure: Description of the sex hormone metabolic pathway: genes involved in synthesis, bioactivation, metabolism, and inactivation of estrogen and other hormones
Paper: Common genetic variation in the sex hormone metabolic pathway and endometrial cancer risk: pathway-based evaluation of candidate genes. Hannah P. Yang, et al. Carcinogenesis. 2010 May;31(5):827-833. PMC2864407, Fig. 1
Automatic matches of the figure's words to Homo sapiens gene names (unchecked): CYP11A1, AR, SHBG, PGR, CYP19A1, ESR2, COMT
